USP9X: innate immunity interactions
Curated in InnateDB. Organism: Homo sapiens.

- Complex of 3 interactors (physical association). coimmunoprecipitation, kidney cell line, PMID 17038327; pull down, kidney cell line, PMID 17038327
- USP9X interacts with IKBKAP (physical association). anti tag coimmunoprecipitation, embryonic kidney cell line, PMID 18303054; affinity chromatography technology, PMID 18303054
- USP9X interacts with ITCH (physical association; ITCH as enzyme, USP9X as enzyme target). coimmunoprecipitation, kidney cell line, PMID 17038327; affinity chromatography technology, PMID 17038327; affinity chromatography technology, PMID 19341794